Monensin (INN)
KEGG drug D08228
Also called: Elancoban [veterinary] (TN)

Properties
- Formula: C36H62O11
- Exact mass: 670.4292
- Mol weight: 670.87
- Type: PK
- Source: Streptomyces cinnamonensis
- Sequence: 0 Man  1 Mte  2 Mtd  3 Mae  4 Mtd  5 Ete  6 Mad  7 Mte  8 Man 9 Mak  10 Mtk  11 Mtk  12 Mtn

Efficacy
- Antibiotic, Antifungal, Antiprotozoal

Comment
- See Monensin
- Ionophore
- Same as: C06693
- Chemical structure group: DG01221

Cross-references
- CAS: 17090-79-8
- PubChem: 96024916
- LigandBox: D08228
- NIKKAJI: J39.488B
